IPA Canonical Pathway analysis showing the interferon signaling pathway across the NC vs
Genomic data on breast cancer transcript profile modulation by 17beta-hydroxysteroid dehydrogenase type 1 and 17-beta-estradiol. Juliette A. Aka, et al. Data Brief. 2016 Dec;9:1000-1012. PMC5122694, F1

IPA Canonical Pathway analysis showing the interferon signaling pathway across the NC vs. NC+E2 contrast data.

Candidate Homo sapiens genes, from OCR of the figure and alias matching: IFNG, JAK1, JAK2, TYK2, SOCS1, STAT2, IRF9, BAX, PSMB8, MX1
